NysDI, Mycosaminyltransferase (MITE MITE0000410; uniprot Q9L4W6, genpept AAF71773.1)

Organism: Streptomyces noursei ATCC 11455
Cluster: nystatin A1 (MIBiG BGC0000115)
Cofactors: Mg
Glycosyltransferase involved in the last biosynthetic step of nystatin A1.

Reaction 1: glycosylation. O-glycosylation of polyene aglycon
  C[C@@H]1[C@H](O)[C@@H](C)/C=C/C=C/CC/C=C/C=C/C=C/C=C/[C@H](O)C[C@@H]2O[C@](O)(C[C@@H](O)[C@H](O)CC[C@@H](O)C[C@@H](O)C[C@@H](O)CC(=O)O[C@H]1C)C[C@H](O)[C@H]2C(=O)O => CC1O[C@@H](O[C@H]2C=CC=CC=CC=CCCC=CC=C[C@H](C)[C@@H](O)[C@@H](C)[C@H](C)OC(=O)C[C@H](O)C[C@H](O)C[C@H](O)CC[C@@H](O)[C@H](O)C[C@]3(O)C[C@H](O)[C@@H](C(=O)O)[C@H](C2)O3)C(O)[C@H](N)[C@@H]1O (O-glycosylation of nystatin A1 aglycon with mycosamine group to yield final product nystatin A1.) [intermediate]
  reaction SMARTS: [#6@:1]1(/[#8:48])-[#6@@:3](\[#6:50])-[#6@:4](\[#6:51])-[#8:5]-[#6:6](-[#6:8]-[#6@:9](/[#8:12])-[#6:10]-[#6@:11](/[#8:16])-[#6:13]-[#6@:14](/[#8:17])-[#6:15]-[#6:18]-[#6@@:19](/[#8:55])-[#6@@:20](-[#6:22]-[#6@:23]2(/[#8:49])-[#6:25]-[#6@@:26](-[#6@:28](-[#6@@:52](\[#8:24]-2)-[#6:29]-[#6@:31](-[#6:33]=[#6:34]-[#6:35]=[#6:36]-[#6:37]=[#6:38]-[#6:39]=[#6:40]-[#6:41]-[#6:42]-[#6:43]=[#6:44]-[#6:45]=[#6:46]-[#6@@:2]-1\[#6:47])/[#8:32])/[#6:30](-[#8:54])=[#8:53])\[#8:27])/[#8:21])=[#8:7]>>[#6@:1]1(/[#8:48])-[#6@@:3](\[#6:50])-[#6@:4](\[#6:51])-[#8:5]-[#6:6](-[#6:8]-[#6@:9](/[#8:12])-[#6:10]-[#6@:11](/[#8:16])-[#6:13]-[#6@:14](/[#8:17])-[#6:15]-[#6:18]-[#6@@:19](/[#8:55])-[#6@@:20](-[#6:22]-[#6@:23]2(/[#8:49])-[#6:25]-[#6@@:26](-[#6@:28](-[#6@@:52](\[#8:24]-2)-[#6:29]-[#6@:31](-[#6:33]=[#6:34]-[#6:35]=[#6:36]-[#6:37]=[#6:38]-[#6:39]=[#6:40]-[#6:41]-[#6:42]-[#6:43]=[#6:44]-[#6:45]=[#6:46]-[#6@@:2]-1\[#6:47])/[#8:32]-[#6@@]1-[#8]-[#6](-[#6@](/[#6@@](-[#7])/[#6]/1-[#8])-[#8])-[#6])/[#6:30](-[#8:54])=[#8:53])\[#8:27])/[#8:21])=[#8:7]
  evidence: Inference from genomic data and chemical structure, In vitro assay; doi:10.1007/s00253-004-1802-4, doi:10.1002/cbic.200800349

References: doi:10.1007/s00253-004-1802-4, doi:10.1002/cbic.200800349